s1pr1 (ZFIN:ZDB-GENE-001228-2)
Organism: Danio rerio
Type: Gene Ontology causal activity model

Annotated activities:
- s1pr1 acts causally upstream of or within sprouting angiogenesis [PMID 22951644]
- s1pr1 acts causally upstream of or within vasculature development [PMID 23229546]
- s1pr1 acts causally upstream of or within positive regulation of cell migration [PMID 18701549]
- s1pr1 acts causally upstream of or within regulation of blood vessel remodeling [PMID 22951644]
- s1pr1 acts causally upstream of or within mesodermal cell migration [PMID 18701549]
- s1pr1 acts causally upstream of or within cell migration involved in gastrulation [PMID 18701549]
- s1pr1 acts causally upstream of or within negative regulation of angiogenesis [PMID 22951644]